Pathway figure: Models of enzyme evolution that incorporate promiscuity and HGT
Paper: How Enzyme Promiscuity and Horizontal Gene Transfer Contribute to Metabolic Innovation. Margaret E. Glasner, et al. FEBS J. ;287(7):1323-1342. PMC7245361, F1
Automatic matches of the figure's words to Homo sapiens gene names (unchecked): DDC

Caption: Models of enzyme evolution that incorporate promiscuity and HGT. This simplified view illustrates trajectories leading to an enzyme that is specialized for a new function. Alternative fates of gene copies that retain the ancestral function (such as retention for gene dosage, pseudogenization, gene loss, or horizontal transfer into new hosts) are not shown. Likewise, the endpoints of each evolutionary pathway are shown to be functionally specialized, although examples in the text indicate that these endpoints can be multifunctional or promiscuous for the ancestral activity. Blue genes and proteins represent the original function, while hot pink represents the new function. Promiscuous enzymes are depicted as blue with light pink stripes, while bifunctional enzymes are depicted as hot pink with blue stripes. Each arrow is labeled with an evolutionary event (duplication/amplification, HGT, or mutation) and a symbol representing selection pressure on the event. Black symbols indicate selection pressure on duplication/amplification or HGT; blue symbols indicate selection pressure on enzymes retaining the original function; hot pink symbols indicate selection pressure on enzymes specializing for the new function; and purple symbols indicate selective pressure on enzymes carrying out either the ancestral or new activities. Positive selection is indicated by (+), purifying selection is indicated by (−), and neutral selection, or genetic drift, is indicated by (Ø). A) Neofunctionalization. The stage in parentheses is not in the original description of the model [] but illustrates how promiscuous activity could also be incorporated into a neofunctionalization model. Likewise, the upper symbols under the first two arrows indicate the selection pressure proposed by Ohno’s original model, and the lower symbols in parentheses indicate experimentally determined selective pressure on duplicated genes. B) Subfunctionalization. The expected selective pressures on function predicted by the DDC and EAC models are shown for the last stage of functional divergence. The specialization model (not shown) is similar to the EAC model, but it does not require equal degrees of positive selection to specialize each duplicate for different functions. C) Innovation-Amplification-Divergence. The diagram shows the IAD model as it would occur in a single strain. HGT (not shown) could occur at any point, as described in the text.
